EC 3.1.1.75: poly(3-hydroxybutyrate) depolymerase (BRENDA) (part 4 of 6)
Reaction: [(R)-3-hydroxybutanoate]n + H2O = [(R)-3-hydroxybutanoate]n-x + [(R)-3-hydroxybutanoate]x

Protein in Penicillium expansum: studied in [Gowda U S 2015]
Substrates and products in Penicillium expansum: no substrates: p-nitrophenyl fatty acids or polycaprolactone [Gowda U S 2015]; poly(2-hydroxybutanoate) + H2O -> 2-hydroxybutanoate + ? [Gowda U S 2015]; poly(3-hydroxybutanoate-co-3-hydroxyvalerate) + H2O -> ? [Gowda U S 2015]
Inhibitors (-) in Penicillium expansum: Cu2+ (1 mM, 41% inhibition) [Gowda U S 2015]; dithiothreitol (1 mM, complete inhibition) [Gowda U S 2015]; Fe2+ (1 mM, 84% inhibition) [Gowda U S 2015]; Hg2+ (1 mM, 82% inhibition) [Gowda U S 2015]; N-ethylmaleimide (1 mM, complete inhibition) [Gowda U S 2015]; SDS (10 mM, 86% inhibition) [Gowda U S 2015]
KM in Penicillium expansum: for poly(2-hydroxybutanoate) (Km value 1.04 microg/ml, pH 5.0, 50°C) [Gowda U S 2015]
Specific activity in Penicillium expansum: 1821 µmol/min/mg (pH 5.0, 50°C) [Gowda U S 2015]
Localisation in Penicillium expansum: extracellular [Gowda U S 2015]
Post-translational modification in Penicillium expansum: glycoprotein [Gowda U S 2015]
Subunits in Penicillium expansum: x * 20000, SDS-PAGE [Gowda U S 2015]
pH optimum in Penicillium expansum: 5 [Gowda U S 2015]
pH range in Penicillium expansum: 4-6 [Gowda U S 2015]
Temperature optimum in Penicillium expansum: 50 °C [Gowda U S 2015]
Temperature range in Penicillium expansum: 45-50 °C [Gowda U S 2015]
pH stability in Penicillium expansum: 4-6 [Gowda U S 2015]
Thermal stability in Penicillium expansum: 55 °C (1 h, 70-80% residual activity) [Gowda U S 2015]
Purification in Penicillium expansum: partial [Gowda U S 2015]
Application in Penicillium expansum: synthesis (maximum production of polyhydroxybutanoate depolymerase (6 U/mL) by 72 h when grown in mineral salt medium containing 0.2 % w/v polyhydroxybutanoate, pH 5.0, at 30 °C and 200 rpm shaking conditions) [Gowda U S 2015]

Protein in Arthrobacter sp.: strains W1 and W5, degradation of BIOPOL only, strain W6, degradation of poly[(R)-3-hydroxybutanoate]n, BIOPOL and other polyhydroxyalkanoic acids [Asano 2001]
Natural substrates and products in Arthrobacter sp.: poly[(R)-3-hydroxybutanoate]n + H2O -> poly[(R)-3-hydroxybutanoate]n-x + poly[(R)-3-hydroxybutanoate]x [Asano 2001]
Substrates and products in Arthrobacter sp.: poly(3-hydroxybutyrate-co-3-hydroxyvalerate)n + H2O -> poly(3-hydroxybutyrate-co-3-hydroxyvalerate)n-x + poly(3-hydroxybutyrate-co-3-hydroxyvalerate) (BIOPOL) [Asano 2001]; poly(3-hydroxybutyrate-co-[14%]3-hydroxyvalerate)n + H2O -> poly(3-hydroxybutyrate-co-[14%]3-hydroxyvalerate)n-x + poly(3-hydroxybutyrate-co-[14%]3-hydroxyvalerate) [Asano 2001]; poly(3-hydroxybutyrate-co-[22%]3-hydroxyvalerate)n + H2O -> poly(3-hydroxybutyrate-co-[22%]3-hydroxyvalerate)n-x + poly(3-hydroxybutyrate-co-[22%]3-hydroxyvalerate) (best carbon source for enzyme synthesis in strain W6) [Asano 2001]
Inhibitors (-) in Arthrobacter sp.: Ag+ (marked inhibition at 0.1 mM) [Asano 2001]; Hg2+ (marked inhibition at 0.1 mM) [Asano 2001]; Pb2+ (marked inhibition at 0.1 mM) [Asano 2001]; PMSF (marked inhibition at 0.1 mM) [Asano 2001]
Specific activity in Arthrobacter sp.: 32.1 mg poly[(R)-3-hydroxybutanoate] /min * mg protein [Asano 2001]
Localisation in Arthrobacter sp.: extracellular [Asano 2001]
Source tissue in Arthrobacter sp.: cell culture [Asano 2001]
Subunits in Arthrobacter sp.: monomer (1 * 47000, SDS-PAGE) [Asano 2001]
Molecular weight in Arthrobacter sp.: 47000 Da (native PAGE, SDS-PAGE) [Asano 2001]
pH optimum in Arthrobacter sp.: 8.5 [Asano 2001]
pH range in Arthrobacter sp.: 6-7 (more than 95% of maximal activity) [Asano 2001]
Temperature optimum in Arthrobacter sp.: 50 °C [Asano 2001]
Thermal stability in Arthrobacter sp.: 40 °C (stable below) [Asano 2001]
Stability in Arthrobacter sp.: unstable to (NH4)2SO4 treatment [Asano 2001]
Storage in Arthrobacter sp.: 4°C, culture supernatant, stable up to 20 days [Asano 2001]
Purification in Arthrobacter sp.: to homogeneity, chromatography steps [Asano 2001]
Application in Arthrobacter sp.: degradation (development of biodegradable plastics such as poly(3-hydroxybutyrate) or poly(3-hydroxybutyrate-co-3-hydroxyvalerate)) [Asano 2001]

Protein in Penicillium simplicissimum: LAR13 [Han 2002]
Natural substrates and products in Penicillium simplicissimum: poly[(R)-3-hydroxybutanoate]n + H2O -> poly[(R)-3-hydroxybutanoate]n-x + poly[(R)-3-hydroxybutanoate]x [Han 2002]
Inhibitors (-) in Penicillium simplicissimum: diazo-DL-norleucine methyl ester (97% inhibition at 25 mM) [Han 2002]; dithiothreitol (complete inhibition at 5 mM) [Han 2002]; Fe2+ (56% inhibition at 1 mM, almost complete inhibition at 4 mM) [Han 2002]; Mercuric chloride (complete inhibition at 10 mM) [Han 2002]; phenylmethanesulfonyl fluoride (42% inhibition at 10 mM) [Han 2002]
Specific activity in Penicillium simplicissimum: 1 unit defined as the amount of protein required to decrease the value of A650 by 1.0 per minute, 27.5 U/mg [Han 2002]
Localisation in Penicillium simplicissimum: extracellular [Han 2002]
Source tissue in Penicillium simplicissimum: culture supernatant [Han 2002]
Post-translational modification in Penicillium simplicissimum: glycoprotein (less than 5% carbohydrate content) [Han 2002]
Subunits in Penicillium simplicissimum: monomer (1 * 36000, SDS-PAGE) [Han 2002]
Molecular weight in Penicillium simplicissimum: 36000 Da (SDS-PAGE) [Han 2002]
pH optimum in Penicillium simplicissimum: 5 [Han 2002]
pH range in Penicillium simplicissimum: 2-8 [Han 2002]
Temperature optimum in Penicillium simplicissimum: 45 °C [Han 2002]
pH stability in Penicillium simplicissimum: 2-10 [Han 2002]
Thermal stability in Penicillium simplicissimum: 50 °C (stable below for 30 min) [Han 2002]
Purification in Penicillium simplicissimum: to homogeneity, single chromatography step [Han 2002]
Names used in Penicillium simplicissimum: PHB depolymerase [Han 2002]

Protein in Ralstonia pickettii T1: studied in [Sugiyama 2004, Numata 2007]; P12625 (precursor) [Hiraishi 2006]; P12625 (T1) [Sugimoto 2008, Matsumoto 2008]; P12625 (gene phaZRpiT1) [Tan 2013]; P12625 [Tan 2014]
Natural substrates and products in Ralstonia pickettii T1: poly[(R)-3-hydroxybutanoate]n + H2O -> poly[(R)-3-hydroxybutanoate]n-x + poly[(R)-3-hydroxybutanoate]x [Sugiyama 2004]
Substrates and products in Ralstonia pickettii T1: poly[(R)-3-hydroxybutanoate]n + H2O -> poly[(R)-3-hydroxybutanoate]n-x + poly[(R)-3-hydroxybutanoate]x (linear 3-hydroxbutyrate dimer, trimer, tetramer, pentamer, cyclic 3-hydroxbutyrate trimer, pentamer, hexamer) [Sugiyama 2004]; [(R)-3-hydroxybutanoate]n + H2O -> [(R)-3-hydroxybutanoate]n-x + poly[(R)-3-hydroxybutanoate] [Hiraishi 2006]; adsorption of single molecules of the PHB depolymerase onto poly[(R)-3-hydroxybutyric acid] single crystals and the degradation of the single crystals in a phosphate buffer solution at 37°C by real-time atomic force microscopy is observed [Numata 2007]; poly(3-hydroxybutyrate) + H2O -> ? [Sugimoto 2008]; interaction between the substrate-binding domain (SBD) of P(3HB) depolymerase and various polymer substrates with different chemical structures, surface plasmon resonance (SPR) measurements [Matsumoto 2008]; poly(L-lactic acid) + H2O -> ? [Matsumoto 2008]; poly(R)-3-hydroxybutyrate + H2O -> ? [Matsumoto 2008]; 4-nitrophenyl acetate + H2O -> 4-nitrophenol + acetate [Tan 2013, Tan 2014]; 4-nitrophenyl butyrate + H2O -> 4-nitrophenol + butyrate [Tan 2013, Tan 2014]; 4-nitrophenyl hexanoate + H2O -> 4-nitrophenol + hexanoate [Tan 2013, Tan 2014]; 4-nitrophenyl pentanoate + H2O -> 4-nitrophenol + pentanoate [Tan 2013]; 4-nitrophenyl propionate + H2O -> 4-nitrophenol + propionate [Tan 2013, Tan 2014]; 4-nitrophenyl valerate + H2O -> 4-nitrophenol + valerate [Tan 2014]

Protein in Thermobifida sp. BCC23166: Pha (B3VS85) (fragment) [Phithakrotchanakoon 2009]
Substrates and products in Thermobifida sp. BCC23166: p-nitrophenyl acetate + H2O -> 4-nitrophenol + acetate [Phithakrotchanakoon 2009]; p-nitrophenyl butyrate + H2O -> 4-nitrophenol + butyrate [Phithakrotchanakoon 2009]; p-nitrophenyl myristate + H2O -> 4-nitrophenol + myristate [Phithakrotchanakoon 2009]; p-nitrophenyl palmitate + H2O -> 4-nitrophenol + palmitate [Phithakrotchanakoon 2009]; p-nitrophenyl valerate + H2O -> 4-nitrophenol + pentanoate [Phithakrotchanakoon 2009]; poly-[(R)-3-hydroxybutyrate] + H2O -> ? (degradation of poly-[(R)-3-hydroxybutyrate] (PHB) films) [Phithakrotchanakoon 2009]
KM in Thermobifida sp. BCC23166: 0.79 mM for p-nitrophenyl butyrate [Phithakrotchanakoon 2009]
Post-translational modification in Thermobifida sp. BCC23166: glycoprotein (expressed as two glycosylated forms with apparent molecular weights of 61 and 70 kDa, SDS-PAGE) [Phithakrotchanakoon 2009]
Molecular weight in Thermobifida sp. BCC23166: 45640 Da (unglycosylated form of PhaZ-Th, SDS-PAGE) [Phithakrotchanakoon 2009]; 61000 Da (expressed as two glycosylated forms with apparent molecular weights of 61 and 70 kDa, SDS-PAGE) [Phithakrotchanakoon 2009]; 70000 Da (expressed as two glycosylated forms with apparent molecular weights of 61 and 70 kDa, SDS-PAGE) [Phithakrotchanakoon 2009]
pH optimum in Thermobifida sp. BCC23166: 7-8 (substrate p-nitrophenyl butyrate with optimal activity at 50-55°C and pH 7-8) [Phithakrotchanakoon 2009]
Temperature optimum in Thermobifida sp. BCC23166: 50-55 °C (substrate p-nitrophenyl butyrate with optimal activity at 50-55°C and pH 7-8) [Phithakrotchanakoon 2009]
Thermal stability in Thermobifida sp. BCC23166: no significant difference in catalytic activity and thermostability is observed for the deglycosylated PhaZ-Th compared to the glycosylated form [Phithakrotchanakoon 2009]
Cloning in Thermobifida sp. BCC23166: expressed as a C-terminal His6-tagged fusion in Pichia pastoris [Phithakrotchanakoon 2009]
Purification in Thermobifida sp. BCC23166: recombinant enzyme with a C-terminal His6 tag, Ni-Sepharose Fast Flow column, SDS-PAGE [Phithakrotchanakoon 2009]
Names used in Thermobifida sp. BCC23166: PhaZ-Th [Phithakrotchanakoon 2009]; polyhydroxyalkanoate depolymerase [Phithakrotchanakoon 2009]

Protein in Shewanella sp. JKCM-AJ-6,1A: studied in [Sung 2016]
Substrates and products in Shewanella sp. JKCM-AJ-6,1A: poly(3-hydroxybutanoate) + H2O -> ? (recombinant enzyme has a stronger binding affinity for poly(3-hydroxybutanoate) than native enzyme) [Sung 2016]; poly(3-hydroxybutanoate-co-3-hydroxyvalerate) + H2O -> ? (18 mol% hydroxyvalerate content) [Sung 2016]; poly(ethylene succinate) + H2O -> ? [Sung 2016]
Metals and ions in Shewanella sp. JKCM-AJ-6,1A: NaCl (required for native enzyme, optimum activity at 0.5 M. Inhibitory for recombinant enzyme) [Sung 2016]
Inhibitors (-) in Shewanella sp. JKCM-AJ-6,1A: dithiothreitol (5 mM, complete inhibition) [Sung 2016]; Fe2+ (1 mM less than 10% residual activity) [Sung 2016]; NaCl (required for native enzyme, optimum activity at 0.5 M. Inhibitory for recombinant enzyme) [Sung 2016]; PMSF (5 mM, complete inhibition) [Sung 2016]; SDS (0.1%, complete inhibition) [Sung 2016]; Tween 20 (0.1%, complete inhibition) [Sung 2016]
Specific activity in Shewanella sp. JKCM-AJ-6,1A: 15.34 µmol/min/mg (native enzyme, pH 7.4, 15°C) [Sung 2016]; 58.35 µmol/min/mg (recombinant enzyme, pH 7.4, 15°C) [Sung 2016]
Subunits in Shewanella sp. JKCM-AJ-6,1A: x * 70382, calculated from sequence, x * 47000, native enzyme, x * 70000, recombinant enzyme, SDS-PAGE [Sung 2016]; enzyme purified from Shewanella sp. lacks substrate binding domains which are present in the recombinant enzyme [Sung 2016]
pH optimum in Shewanella sp. JKCM-AJ-6,1A: 7.5 [Sung 2016]
pH stability in Shewanella sp. JKCM-AJ-6,1A: 7-10.5 [Sung 2016]
Thermal stability in Shewanella sp. JKCM-AJ-6,1A: 15 °C (stable up to) [Sung 2016]
Purification in Shewanella sp. JKCM-AJ-6,1A: native and recombinant protein [Sung 2016]

Protein in Pseudomonas stutzeri: studied in [Ohura 1999, Kasuya 1999]
Natural substrates and products in Pseudomonas stutzeri: poly[(R)-3-hydroxybutanoate]n + H2O -> poly[(R)-3-hydroxybutanoate]n-x + poly[(R)-3-hydroxybutanoate]x [Ohura 1999, Kasuya 1999]
Substrates and products in Pseudomonas stutzeri: (R)-3-[[(3'R)-3'-hydroxybutanoyl]oxy]butanoic acid + H2O -> (R)-3-hydroxybutanoic acid [Ohura 1999]; methyl (3R)-3-[[(3'R)-3'-hydroxybutanoyl]oxy]butanoate + H2O -> (R)-3-hydroxybutanoic acid + methyl-(R)-3-hydroxybutanoate + (R)-3-[[(3'R)-3'-hydroxybutanoyl]oxy]butanoic acid [Ohura 1999]; methyl (3R)-3-[[(3'R)-3'-methoxybutanoyl]oxy]butanoate + H2O -> (R)-3-methoxybutanoic acid + methyl-(R)-3-hydroxybutanoate + methyl-[[(R)-3-methoxybutanoyl]oxy]butanoate [Ohura 1999]; methyl (3R)-3-[[(3'R)-3'-[[(3''R)-3''-hydroxybutanoyl]oxy]butanoyl]oxy]butanoate + H2O -> (R)-3-hydroxybutanoic acid + methyl-(R)-3-hydroxybutanoate + (R)-3-[[(3'R)-3'-hydroxybutanoyl]oxy]butanoic acid + methyl (3R)-3-[[(3'R)-3'-hydroxybutanoyl]oxy]butanoate + (R)-3-[[(3'R)-3'-[[(3''R)-3''-hydroxybutanoyl]oxy]butanoyl]oxy]butanoic acid [Ohura 1999]; methyl (3R)-3-[[(3'R)-3'-[[(3''R)-3''-[[(3'''R)-3'''-hydroxybutanoyl]oxy]butanoyl]oxy]butanoyl]oxy]butanoate + H2O -> (R)-3-hydroxybutanoic acid + methyl-(R)-3-hydroxybutanoate + (R)-3-[[(3'R)-3'-hydroxybutanoyl]oxy]butanoic acid + methyl (3R)-3-[[(3'R)-3'-hydroxybutanoyl]oxy]butanoate + (R)-3-[[(3'R)-3'-[[(3''R)-3''-hydroxybutanoyl]oxy]butanoyl]oxy]butanoic acid + methyl (3R)-3-[[(3'R)-3'-[[(3''R)-3''-[[(3'''R)-3'''-hydroxybutanoyl]oxy]butanoyl]oxy]butanoyl]oxy]butanoate [Ohura 1999]; poly(3-hydroxypropionate)n + H2O -> poly(3-hydroxypropionate)n-x + poly(3-propionate) [Kasuya 1999]; poly(4-hydroxybutyrate)n + H2O -> poly(4-hydroxybutyrate)n-x + poly(4-hydroxybutyrate) [Kasuya 1999]; poly(ethylene adipate)n + H2O -> poly(ethylene adipate)n-x + poly(ethylene adipate) [Kasuya 1999]; poly(ethylene succinate)n + H2O -> poly(ethylene succinate)n-x + poly(ethylene succinate) [Kasuya 1999]
Localisation in Pseudomonas stutzeri: extracellular [Ohura 1999]
Source tissue in Pseudomonas stutzeri: cell culture [Ohura 1999]
Variants in Pseudomonas stutzeri: construction of several GST-fusion domains, analysis of substrate-binding domains [Ohura 1999]; construction of GST-catalytic domain fusionproteins, strong adsorption to polyester granules of poly(3-hydroxybutyrate), poly(3-hydroxypropionate) and poly(2-hydroxypropionate) [Kasuya 1999]
Cloning in Pseudomonas stutzeri: phaZ PSTgene product, expression in Escherichia coli [Ohura 1999]; expression in Escherichia coli [Kasuya 1999]
Purification in Pseudomonas stutzeri: recombinant protein [Kasuya 1999]

Protein in Agrobacterium sp.: studied in [Nojima 1996]
Natural substrates and products in Agrobacterium sp.: poly[(R)-3-hydroxybutanoate]n + H2O -> poly[(R)-3-hydroxybutanoate]n-x + poly[(R)-3-hydroxybutanoate]x [Nojima 1996]
Substrates and products in Agrobacterium sp.: methyl (3R)-3-[[(3'R)-3'-hydroxybutanoyl]oxy]butanoate + H2O -> (R)-3-hydroxybutanoic acid + methyl-(R)-3-hydroxybutanoate + (R)-3-[[(3'R)-3'-hydroxybutanoyl]oxy]butanoic acid [Nojima 1996]; poly(3-hydroxybutyrate-co-[43%]3-hydroxyvalerate)n + H2O -> poly(3-hydroxybutyrate-co-[43%]3-hydroxyvalerate)n-x + poly(3-hydroxybutyrate-co-[43%]3-hydroxyvalerate) [Nojima 1996]; poly(3-hydroxybutyric acid) + H2O -> ? [Nojima 1996]
Inhibitors (-) in Agrobacterium sp.: dithiothreitol (considerable inactivation) [Nojima 1996]; phenylmethanesulfonyl fluoride (considerable inactivation) [Nojima 1996]; Tween 20 (considerable inactivation) [Nojima 1996]
KM in Agrobacterium sp.: for poly(3-hydroxybutanoate)n (0.018 mg/ml, isoform E1, 0.07 mg/ml, isoform E2) [Nojima 1996]
Localisation in Agrobacterium sp.: extracellular [Nojima 1996]
Source tissue in Agrobacterium sp.: cell culture [Nojima 1996]
Molecular weight in Agrobacterium sp.: 44000 Da (isofrom E2, gel filtration) [Nojima 1996]; 46000 Da (isoform E1, gel filtration) [Nojima 1996]
pH optimum in Agrobacterium sp.: 7.9 (isoform E2) [Nojima 1996]; 8.1 (isoform E1) [Nojima 1996]
Temperature optimum in Agrobacterium sp.: 45 °C [Nojima 1996]
Purification in Agrobacterium sp.: to homogeneity, 2 isoforms, E1, E2 [Nojima 1996]

Protein in Streptomyces roseolus: isolated from sludge, gene phaZSroSL3 [Gangoiti 2012]
Natural substrates and products in Streptomyces roseolus: the enzyme from actinobacteria is active with medium-chain-length polyhydroxyalkanoate with 6 to 14 carbon atoms, e.g. poly(epsilon-caprolactone), EC 3.1.1.76, as well as with short-chain-length polyhydroxyalkanoates with 3 to 5 carbon atoms like poly(3-hydroxybutyrate) and poly(3-hydroxypropionate), but not with poly(ethylene succinate) and poly(L-lactide), substrate specificity in vivo, overview [Gangoiti 2012]; poly(3-hydroxybutyrate) + H2O -> ? [Gangoiti 2012]; poly(3-hydroxybutyrate-co-3-hydroxyvalerate) + H2O -> ? [Gangoiti 2012]; poly(3-hydroxypropionate) + H2O -> ? [Gangoiti 2012]
Function in Streptomyces roseolus: evolution (enzymes from actinobacteria and gammaproteobacteria seem to belong to different subgroups of the mcl PHA depolymerases, sequence comparisons, overview) [Gangoiti 2012]
Localisation in Streptomyces roseolus: extracellular [Gangoiti 2012]
Source tissue in Streptomyces roseolus: aerial mycelium [Gangoiti 2012]
Subunits in Streptomyces roseolus: monomer (1 * 28000, SDS-PAGE) [Gangoiti 2012]
Molecular weight in Streptomyces roseolus: 28000 Da (native PAGE) [Gangoiti 2012]
pH optimum in Streptomyces roseolus: 9.5 [Gangoiti 2012]
pH range in Streptomyces roseolus: 8-10.5 (60% of maximal activity within this range) [Gangoiti 2012]
Temperature optimum in Streptomyces roseolus: 30 °C (assay at) [Gangoiti 2012]
pI in Streptomyces roseolus: 5.2 (isoelectric focusing) [Gangoiti 2012]
Cloning in Streptomyces roseolus: gene phaZSroSL3, DNA and amino acid sequence determination and analysis [Gangoiti 2012]
Purification in Streptomyces roseolus: extracellular enzyme by gel filtration and adsorption chromatography [Gangoiti 2012]

Protein in Comamonas testosteroni: studied in [Martinez-Tobon 2018]; phaZ (Q5Q138) (isolated from soil from a greenhouse) [Martinez-Tobin 2020]
Natural substrates and products in Comamonas testosteroni: poly[(R)-3-hydroxybutyric acid] + H2O -> (R)-3-hydroxybutyric acid [Martinez-Tobin 2020]
Substrates and products in Comamonas testosteroni: degradation activity of different rPhaZs is compared using a simple PHB plate-based method, adapted to test for various pH and temperatures [Martinez-Tobin 2020]
Localisation in Comamonas testosteroni: extracellular [Martinez-Tobin 2020]
pH optimum in Comamonas testosteroni: 7 (assay at) [Martinez-Tobin 2020]
pH range in Comamonas testosteroni: 5.4-7 (reduced activity at pH 5.4) [Martinez-Tobin 2020]
Temperature optimum in Comamonas testosteroni: 37 °C (assay at) [Martinez-Tobin 2020]
Temperature range in Comamonas testosteroni: 15-37 °C (inactive at 15°C, active at 37°C) [Martinez-Tobin 2020]
Cloning in Comamonas testosteroni: gene phaZ, recombinant expression of C-terminally His-tagged enzyme in Escherichia coli strain Rosetta-gami B(DE3) from a vector including an N-terminal peIB leader sequence for periplasm localization of the protein [Martinez-Tobin 2020]
Purification in Comamonas testosteroni: recombinant extracellular C-terminally His-tagged enzyme from Escherichia coli strain Rosetta-gami B(DE3) by nickel affinity chromatography and ultrafiltration [Martinez-Tobin 2020]
Application in Comamonas testosteroni: degradation (strain is able to degrade polyhydroxybutanoate film provided as sole carbon source, and readily degrades both polyhydroxybutanoate film and polyhydroxybutanoate particles in agar suspensions) [Martinez-Tobon 2018]
Names used in Comamonas testosteroni: extracellular polyhydroxybutyrate depolymerase [Martinez-Tobin 2020]; PhaZ [Martinez-Tobin 2020]; phaZCte [Martinez-Tobin 2020]; PHB depolymerase [Martinez-Tobin 2020]

Protein in Cupriavidus necator H16 / ATCC 23440 / NCIB 10442 / S-10-1: studied in [Saegusa 2001, Sugiyama 2004, Abe 2005, Uchino 2007a]; phaZ7 (Q0JYJ1), phaZ6 (Q0JZG9), phaZ5 (Q0K2G9), phaZ3 (Q0K4D5), phaZ2 (Q0K7T2), phaZ1 (Q0KCI0), phaZ (Q7WXF6) (phaZ7 (Q0JYJ1): gene phaZ7; gene phaZ7; phaZ6 (Q0JZG9): gene phaZ6; gene phaZ6; phaZ5 (Q0K2G9): gene phaZ5; gene phaZ5; phaZ3 (Q0K4D5): gene phaZ3; gene phaZ3; phaZ2 (Q0K7T2): gene phaZ2; gene phaZ2; phaZ1 (Q0KCI0): gene phaZ1; gene phaZ1; phaZ (Q7WXF6): gene phaZ4; gene phaZ4) [Brigham 2012]; phaZ7 (Q0JYJ1), phaZ6 (Q0JZG9) (phaZ7 (Q0JYJ1): gene H16_B2401; phaZ6 (Q0JZG9): gene H16_B2073) [Sznajder 2014]
Natural substrates and products in Cupriavidus necator H16 / ATCC 23440 / NCIB 10442 / S-10-1: poly[(R)-3-hydroxybutanoate]n + H2O -> poly[(R)-3-hydroxybutanoate]n-x + poly[(R)-3-hydroxybutanoate]x (no hydrolysis of crystalline poly(3-hydroxybutyrate); product: mainly oligomeric and some monomeric release of D(-)-3-hydroxybutyrate) [Saegusa 2001]; poly[(R)-3-hydroxybutanoate]n + H2O -> poly[(R)-3-hydroxybutanoate]n-x + poly[(R)-3-hydroxybutanoate]x [Sugiyama 2004]; poly[(R)-3-hydroxybutanoate]n + H2O -> poly[(R)-3-hydroxybutanoate]n-x + poly[(R)-3-hydroxybutanoate]x (specific for amorphous poly(3-hydroxybutyrate) granules) [Abe 2005]; [(R)-3-hydroxybutanoate]n + H2O -> [(R)-3-hydroxybutanoate]n-x + [(R)-3-hydroxybutanoate]x (poly(3-hydroxybutyrate) depolymerase PhaZa1 is involved in mobilization of accumulated poly(3-hydroxybutyrate) in Ralstonia eutropha H16) [Uchino 2007a]; poly(3-hydroxybutyrate) + H2O -> ? [Brigham 2012]
Substrates and products in Cupriavidus necator H16 / ATCC 23440 / NCIB 10442 / S-10-1: poly[(R)-3-hydroxybutanoate]n + H2O -> poly[(R)-3-hydroxybutanoate]n-x + poly[(R)-3-hydroxybutanoate]x (linear 3-hydroxybutyrate dimer, trimer, tetramer, pentamer, cyclic 3-hydroxybutyrate trimer, pentamer, hexamer) [Sugiyama 2004]; p-nitrophenyl acetate + H2O -> p-nitrophenol + acetate [Abe 2005]; p-nitrophenyl butyrate + H2O -> p-nitrophenol + butyrate [Abe 2005]; poly[(R)-3-hydroxybutanoate]n + H2O -> poly[(R)-3-hydroxybutanoate]n-x + poly[(R)-3-hydroxybutanoate]x (specific for amorphous poly(3-hydroxybutyrate) granules, weak activity on 3-hydroxybutyrate dimers and trimers, no activity on tetramers or pentamers) [Abe 2005]; poly(3-hydroxybutyrate-co-4-hydroxybutyrate) + H2O -> ? [Brigham 2012]; 4-nitrophenyl butyrate + H2O -> 4-nitrophenol + butyrate [Sznajder 2014]; poly(3-hydroxybutyrate) + H2O -> ? [Sznajder 2014]

Protein in Cereibacter sphaeroides: studied in [Kobayashi 2004]
Natural substrates and products in Cereibacter sphaeroides: poly[(R)-3-hydroxybutanoate]n + H2O -> poly[(R)-3-hydroxybutanoate]n-x + poly[(R)-3-hydroxybutanoate]x [Kobayashi 2004]
Substrates and products in Cereibacter sphaeroides: poly[(R)-3-hydroxybutanoate]n + H2O -> poly[(R)-3-hydroxybutanoate]n-x + poly[(R)-3-hydroxybutanoate]x (degradation of amorphous poly(3-hydroxybutyrate), 3-hydroxybutyrate tetramer and pentamer, but not crystalline poly(3-hydroxybutyrate)) [Kobayashi 2004]
Inhibitors (-) in Cereibacter sphaeroides: p-chloromercuribenzoic acid (complete inhibition at 0.1 mM) [Kobayashi 2004]; Triton X-100 (complete inhibition at at 0.1% (w/v)) [Kobayashi 2004]
Localisation in Cereibacter sphaeroides: intracellular [Kobayashi 2004]
Source tissue in Cereibacter sphaeroides: cell culture [Kobayashi 2004]
Variants in Cereibacter sphaeroides: C178A (no degradation of amorphous poly(3-hydroxybutyrate) granules or 3-hydroxybutyrate oligomers) [Kobayashi 2004]
Subunits in Cereibacter sphaeroides: monomer (1 * 46500, SDS-PAGE) [Kobayashi 2004]
Molecular weight in Cereibacter sphaeroides: 46500 Da (deduced from sequence, SDS-PAGE) [Kobayashi 2004]
Cloning in Cereibacter sphaeroides: expression in Escherichia coli [Kobayashi 2004]
Purification in Cereibacter sphaeroides: purification from inclusion bodies [Kobayashi 2004]
Renaturation in Cereibacter sphaeroides: purification from inclusion bodies [Kobayashi 2004]
Names used in Cereibacter sphaeroides: intracellular poly(3-hydroybutyrate) depolymerase [Kobayashi 2004]; PhaZ1 [Kobayashi 2004]

Protein in Microbacterium saperdae: studied in [Sadacco 1997]
Natural substrates and products in Microbacterium saperdae: poly[(R)-3-hydroxybutanoate]n + H2O -> poly[(R)-3-hydroxybutanoate]n-x + poly[(R)-3-hydroxybutanoate]x (product: main products: dimer and monomer) [Sadacco 1997]
Inhibitors (-) in Microbacterium saperdae: 2-Hydroxy-5-nitrobenzyl bromide (complete inactivation) [Sadacco 1997]; diazo-DL-norleucine methyl ester (very sensitive to) [Sadacco 1997]; diisopropyl fluorophosphate (very sensitive to) [Sadacco 1997]; dithiothreitol (rapid inactivation) [Sadacco 1997]; N-bromosuccinimide (complete inactivation) [Sadacco 1997]
Localisation in Microbacterium saperdae: extracellular [Sadacco 1997]
Source tissue in Microbacterium saperdae: cell culture [Sadacco 1997]
Subunits in Microbacterium saperdae: monomer (1 * 42700, SDS-PAGE) [Sadacco 1997]
Molecular weight in Microbacterium saperdae: 42700 Da (gel filtration) [Sadacco 1997]
pH optimum in Microbacterium saperdae: 8 [Sadacco 1997]
pH stability in Microbacterium saperdae: 3-11 (stable between) [Sadacco 1997]
Purification in Microbacterium saperdae: to homogeneity, chromatography steps [Sadacco 1997]

Protein in Schlegelella sp.: phaZ (Q5YEW3) [Romen 2004]
Natural substrates and products in Schlegelella sp.: poly[(R)-3-hydroxybutanoate]n + H2O -> poly[(R)-3-hydroxybutanoate]n-x + poly[(R)-3-hydroxybutanoate]x [Romen 2004]
Localisation in Schlegelella sp.: extracellular [Romen 2004]
Source tissue in Schlegelella sp.: culture fluid [Romen 2004]
Subunits in Schlegelella sp.: monomer (1 * 49356, SDS-PAGE) [Romen 2004]
Molecular weight in Schlegelella sp.: 49356 Da (1 * 49356, SDS-PAGE) [Romen 2004]; 49360 Da (deduced from sequence, SDS-PAGE) [Romen 2004]
pH optimum in Schlegelella sp.: 10 [Romen 2004]
pH range in Schlegelella sp.: 3-12 [Romen 2004]
Temperature optimum in Schlegelella sp.: 76 °C [Romen 2004]
Thermal stability in Schlegelella sp.: 60 °C (stable for 1 h without loss of activity, above 75¡C rapid inactivation of the protein) [Romen 2004]
Cloning in Schlegelella sp.: expression in Escherichia coli DH5alpha [Romen 2004]
Purification in Schlegelella sp.: two chromatography steps, almost pure as determined by SDS-PAGE [Romen 2004]
Names used in Schlegelella sp.: PHB depolymerase [Romen 2004]

References:
[Asano 2001] Asano, Y.; Watanabe, S. Isolation of poly(3-hydroxybutyrate) (PHB)-degrading microorganisms and characterization of PHB-depolymerase from Arthrobacter sp. strain W6 (2001), Biosci. Biotechnol. Biochem., 65, 1191-1194.
[Ohura 1999] Ohura, T.; Kasuya, K.I.; Doi, Y. Cloning and characterization of the polyhydroxybutyrate depolymerase gene of Pseudomonas stutzeri and analysis of the function of substrate-binding domains (1999), Appl. Environ. Microbiol., 65, 189-197.
[Kasuya 1999] Kasuya, K.; Ohura, T.; Masuda, K.; Doi, Y. Substrate and binding specificities of bacterial polyhydroxybutyrate depolymerases (1999), Int. J. Biol. Macromol., 24, 329-336.
[Saegusa 2001] Saegusa, H.; Shiraki, M.; Kanai, C.; Saito, T. Cloning of an intracellular poly[D(-)-3-hydroxybutyrate] depolymerase gene from Ralstonia eutropha H16 and characterization of the gene product (2001), J. Bacteriol., 183, 94-100.
[Sadacco 1997] Sadacco, P.; Nocerino, S.; Dubini-Paglia, E.; Seves, A.; Elegir, G. Characterization of a poly(3-hydroxybutyrate) depolymerase from Aureobacterium saperdae: Acive site and kinetics of hydrolysis studies (1997), J. Environ. Polym. Degrad., 5, 57-65.
[Nojima 1996] Nojima, S.; Mineki, S.; Iida, M. Purification and characterization of extracellular poly(3-hydroxybutyrate) depolymerases produced by Agrobacterium sp. K-03 (1996), J. Ferment. Bioeng., 81, 72-75.
[Romen 2004] Romen, F.; Reinhardt, S.; Jendrossek, D. Thermotolerant poly(3-hydroxybutyrate)-degrading bacteria from hot compost and characterization of the PHB depolymerase of Schlegelella sp. KB1a (2004), Arch. Microbiol., 182, 157-164.
[Sugiyama 2004] Sugiyama, A.; Kobayashi, T.; Shiraki, M.; Saito, T. Roles of poly(3-hydroxybutyrate) depolymerase and 3HB-oligomer hydrolase in bacterial PHB metabolism (2004), Curr. Microbiol., 48, 424-427.
[Kobayashi 2004] Kobayashi, T.; Nishikori, K.; Saito, T. Properties of an intracellular poly(3-hydroxybutyrate) depolymerase (PhaZ1) from Rhodobacter spheroides (2004), Curr. Microbiol., 49, 199-202.
[Abe 2005] Abe, T.; Kobayashi, T.; Saito, T. Properties of a novel intracellular poly(3-hydroxybutyrate) depolymerase with high specific activity (PhaZd) in Wautersia eutropha H16 (2005), J. Bacteriol., 187, 6982-6990.
[Han 2002] Han, J.S.; Kim, M.N. Purification and characterization of extracellular poly(3-hydroxybutyrate) depolymerase from Penicillium simplicissimum LAR13 (2002), J. Microbiol., 40, 20-25.
[Hiraishi 2006] Hiraishi, T.; Hirahara, Y.; Doi, Y.; Maeda, M.; Taguchi, S. Effects of mutations in the substrate-binding domain of poly[(R)-3-hydroxybutyrate] (PHB) depolymerase from Ralstonia pickettii T1 on PHB degradation (2006), Appl. Environ. Microbiol., 72, 7331-7338.
[Uchino 2007a] Uchino, K.; Saito, T.; Jendrossek, D. Poly(3-hydroxybutyrate) (PHB) depolymerase PhaZa1 is involved in mobilization of accumulated PHB in Ralstonia eutropha H16 (2007), Appl. Environ. Microbiol., 74, 1058-1063.
[Numata 2007] Numata, K.; Yamashita, K.; Fujita, M.; Tsuge, T.; Kasuya, K.; Iwata, T.; Doi, Y.; Abe, H. Adsorption and hydrolysis reactions of poly(hydroxybutyric acid) depolymerases secreted from Ralstonia pickettii T1 and Penicillium funiculosum onto poly[(R)-3-hydroxybutyric acid] (2007), Biomacromolecules, 8, 2276-2281.
[Sugimoto 2008] Sugimoto, A.; Shiraki, M.; Hatakeyama, S.; Saito, T. Secretion pathway for the poly(3-hydroxybutyrate) depolymerase in Ralstonia pickettii T1 (2008), Antonie van Leeuwenhoek, 94, 223-232.
[Phithakrotchanakoon 2009] Phithakrotchanakoon, C.; Daduang, R.; Thamchaipenet, A.; Wangkam, T.; Srikhirin, T.; Eurwilaichitr, L.; Champreda, V. Heterologous expression of polyhydroxyalkanoate depolymerase from Thermobifida sp. in Pichia pastoris and catalytic analysis by surface plasmon resonance (2009), Appl. Microbiol. Biotechnol., 82, 131-140.
[Matsumoto 2008] Matsumoto, N.; Fujita, M.; Hiraishi, T.; Abe, H.; Maeda, M. Adsorption characteristics of P(3HB) depolymerase as evaluated by surface plasmon resonance and atomic force microscopy (2008), Biomacromolecules, 9, 3201-3207.
[Brigham 2012] Brigham, C.J.; Reimer, E.N.; Rha, C.; Sinskey, A.J. Examination of PHB depolymerases in Ralstonia eutropha: further elucidation of the roles of enzymes in PHB homeostasis (2012), AMB Express, 2, 26.
[Gangoiti 2012] Gangoiti, J.; Santos, M.; Prieto, M.A.; de la Mata, I.; Serra, J.L.; Llama, M.J. Characterization of a novel subgroup of extracellular medium-chain-length polyhydroxyalkanoate depolymerases from actinobacteria (2012), Appl. Environ. Microbiol., 78, 7229-7237.
[Sznajder 2014] Sznajder, A.; Jendrossek, D. To be or not to be a poly(3-hydroxybutyrate) (PHB) depolymerase: PhaZd1 (PhaZ6) and PhaZd2 (PhaZ7) of Ralstonia eutropha, highly active PHB depolymerases with no detectable role in mobilization of accumulated PHB (2014), Appl. Environ. Microbiol., 80, 4936-4946.
[Tan 2013] Tan, L.T.; Hiraishi, T.; Sudesh, K.; Maeda, M. Directed evolution of poly[(R)-3-hydroxybutyrate] depolymerase using cell surface display system: functional importance of asparagine at position 285 (2013), Appl. Microbiol. Biotechnol., 97, 4859-4871.
[Tan 2014] Tan, L.T.; Hiraishi, T.; Sudesh, K.; Maeda, M. Effects of mutation at position 285 of Ralstonia pickettii T1 poly[(R)-3-hydroxybutyrate] depolymerase on its activities (2014), Appl. Microbiol. Biotechnol., 98, 7061-7068.
[Gowda U S 2015] Gowda U S, V.; Shivakumar, S. Poly(-beta-hydroxybutyrate) (PHB) depolymerase PHAZ Pen from Penicillium expansum purification, characterization and kinetic studies (2015), 3 Biotech, 5, 901-909 .
[Martinez-Tobon 2018] Martinez-Tobon, D.I.; Gul, M.; Elias, A.L.; Sauvageau, D. Polyhydroxybutyrate (PHB) biodegradation using bacterial strains with demonstrated and predicted PHB depolymerase activity (2018), Appl. Microbiol. Biotechnol., 102, 8049-8067 .
[Sung 2016] Sung, C.; Tachibana, Y.; Kasuya, K. Characterization of a thermolabile poly(3-hydroxybutyrate) depolymerase from the marine bacterium Shewanella sp. JKCM-AJ-6,1alpha (2016), Polym. Degrad. Stab., 129, 212-221 .
[Martinez-Tobin 2020] Martinez-Tobin, D.; Waters, B.; Elias, A.; Sauvageau, D. Streamlined production, purification, and characterization of recombinant extracellular polyhydroxybutyrate depolymerases (2020), MicrobiologyOpen, 9, e1001.